A human gene variant entry

## Variations
mutations; OmimVar: 609312

## Networks
Dopamine and serotonin metabolism (nt06028)
Neuroactive ligand signaling (nt06544)

## Diseases
Dopamine beta-hydroxylase deficiency (H01005)
Orthostatic hypotension (H02751)

Name of this variant: DBH deficiency
KEGG variant 1621v1, Homo sapiens
Type: Loss of function
Gene: DBH  dopamine beta-hydroxylase precursor

## References
Kim CH et al. Mutations in the dopamine beta-hydroxylase gene are associated with human norepinephrine deficiency. Am J Med Genet 108:140-7 (2002) PMID:11857564
